Glycogen biosynthesis in Mycobacterium marinum (strain ATCC BAA-535 / M)

Class: Glycan biosynthesis

Member: Glucose-1-phosphate adenylyltransferase, gene glgC (MMAR_4225), UniProt B2HS55, EC 2.7.7.27
  alpha-D-glucose 1-phosphate + ATP + H(+) = ADP-alpha-D-glucose + diphosphate [RHEA:12120]
  Function: Involved in the biosynthesis of ADP-glucose, a building block, required in the biosynthesis of maltose-1-phosphate (M1P) and in the elongation reactions to produce linear alpha-1,4-glucans. Catalyzes the reaction between ATP and alpha-D-glucose 1-phosphate (G1P) to produce pyrophosphate and ADP-Glc.
  Evidence for the pathway: by sequence model
Member: Maltokinase, gene mak (MMAR_0326), UniProt B2HLP4, EC 2.7.1.175
  D-maltose + ATP = alpha-maltose 1-phosphate + ADP + H(+) [RHEA:31915]
  Function: Catalyzes the ATP-dependent phosphorylation of maltose to maltose 1-phosphate. Is involved in a branched alpha-glucan biosynthetic pathway from trehalose, together with TreS, GlgE and GlgB (By similarity).
